MNXR148352: 5,12-dihydroxanthommatin:NAD+ oxidoreductase

Reaction: NADH + 2 H(+) + xanthommatin = 5,12-dihydroxanthommatin + NAD(+)
Mass and charge balanced.
EC numbers: 1.3.1.41 (xanthommatin reductase)

The same reaction in each source database:
- KEGG R03787 (5,12-dihydroxanthommatin:NAD+ oxidoreductase): 5,12-Dihydroxanthommatin + NAD+ <=> Xanthommatin + NADH + H+
- Rhea 13417: 5,12-dihydroxanthommatin + NAD(+) = xanthommatin + NADH + H(+)
